Equation: chloride + S-adenosyl-L-methionine = chloromethane + S-adenosyl-L-homocysteine
Left side:
- chloride: CHEBI:17996; formula Cl, charge -1; SMILES [Cl-]
- S-adenosyl-L-methionine [S-adenosyl-L-methionine zwitterion]: CHEBI:59789; formula C15H23N6O5S, charge 1; SMILES C[S+](CC[C@H]([NH3+])C(=O)[O-])C[C@H]1O[C@@H](n2cnc3c(N)ncnc32)[C@H](O)[C@@H]1O
Right side:
- chloromethane: CHEBI:36014; formula CH3Cl, charge 0; SMILES CCl
- S-adenosyl-L-homocysteine [S-adenosyl-L-homocysteine zwitterion]: CHEBI:57856; formula C14H20N6O5S, charge 0; SMILES Nc1ncnc2c1ncn2[C@@H]1O[C@H](CSCC[C@H]([NH3+])C(=O)[O-])[C@@H](O)[C@H]1O
Reaction SMILES (left to right): [Cl-].C[S+](CC[C@H]([NH3+])C(=O)[O-])C[C@H]1O[C@@H](N2C=NC3=C2N=CN=C3N)[C@H](O)[C@@H]1O>>[H]C([H])([H])Cl.NC1=NC=NC2=C1N=CN2[C@@H]1O[C@H](CSCC[C@H]([NH3+])C(=O)[O-])[C@@H](O)[C@H]1O
Status: approved, chemically balanced.

Enzymes curated in Swiss-Prot (1 proteins, 1 organisms):
- Batis maritima (Maritime saltwort): BMCT (Q9ZSZ7; physiological direction left-to-right; experimental; PMID:10097085)

Literature: PMID:7721844, PMID:10097085, PMID:11791711, PMID:9687437, PMID:19723322

Enzyme classification: EC 2.1.1.165, methyl halide transferase
Cross-references: MetaCyc RXN-11267
Rhea entry RHEA:27361.
